WBP11 (WW domain binding protein 11)
Signalling relations curated in SPIKE. Organism: Homo sapiens.

- Interacts with: RTN4IP1 (IP) [PMID 16189514, 16713569]; PQBP1 (IP) [PMID 16713569]; GIGYF2 (Y2H) [PMID 16120600]; C5orf22 (Y2H) [PMID 16189514, 17145710]; CD2BP2 (Y2H) [PMID 16000308]; SF3A2 [PMID 17332742]; TRIP10 (IP) [PMID 16189514, 16713569]; RBM10 (IP) [PMID 16713569]; ARF1 (IP) [PMID 16169070, 16713569]; PCBP1 (Y2H) [PMID 17145710]; NCK2 (IP) [PMID 16189514, 16713569]; DDX17 (IP) [PMID 16713569]; RBM5 (IP) [PMID 16713569]; MCRS1 (IP) [PMID 16189514, 16713569]; RUNX1T1 (IP) [PMID 16189514, 16713569]; WBP4 [PMID 16055720]